An enzyme

Reaction:
geranylgeranyl diphosphate + 7 isopentenyl diphosphate = 7 diphosphate + tritrans,heptacis-undecaprenyl diphosphate

Reactions in KEGG:
Geranylgeranyl diphosphate + 7 Isopentenyl diphosphate <=> 7 Diphosphate + tritrans,heptacis-Undecaprenyl diphosphate (R09730)

Substrates:
geranylgeranyl diphosphate; isopentenyl diphosphate

Products:
diphosphate; tritrans,heptacis-undecaprenyl diphosphate

Pathways:
Terpenoid backbone biosynthesis (map00900)

This enzyme is tritrans,polycis-undecaprenyl diphosphate synthase [geranylgeranyl-diphosphate specific].
EC 2.5.1.89
Class: Transferases > Transferring alkyl or aryl groups, other than methyl groups > Transferring alkyl or aryl groups, other than methyl groups (only sub-subclass identified to date)
Systematic name: geranylgeranyl-diphosphate:isopentenyl-diphosphate cistransferase (adding 7 isopentenyl units)

Comment:
This enzyme is involved in the biosynthesis of the glycosyl carrier lipid in some archaebacteria. Unlike EC 2.5.1.31, its counterpart in most bacteria, it prefers geranylgeranyl diphosphate to farnesyl diphosphate as the allylic substrate, resulting in production of a tritrans,polycis variant of undecaprenyl diphosphate [1].

Orthologs:
tritrans,polycis-undecaprenyl-diphosphate synthase [geranylgeranyl-diphosphate specific] (uppS, cpdS, K15888)

History:
EC 2.5.1.89 created 2010, modified 2011

References:
Hemmi H et al. Cloning, expression, and characterization of cis-polyprenyl diphosphate synthase from the thermoacidophilic archaeon Sulfolobus acidocaldarius. J Bacteriol 183:401-4 (2001) PMID:11114943
